SBML model, repository sybila/biodivine-boolean-models: TOL Regulatory Network

Publication: PMID 23171249

The TOL system encoded by plasmid pWW0 of Pseudomonas putida mt-2 is able to sense a large number of both exogenous and endogenous signals as inputs for the genetic and metabolic circuit that determines the biodegradation of m-xylene. However, whether the enormous combinatorial space of inputs is translated into an equally variable response landscape or is processed into very few outcomes remains unclear. To address this question, we set out to define the number of states that can be obtained by a network of a given set of genes under the control of a specified regulatory circuit that is exposed to all possible combinations of inputs. To this end, the TOL network and its regulatory wiring were formalized as a synchronous logic Boolean circuit that had 10 signals (i.e. pathway substrates, temperature, sugars, amino acids, metabolic regimes and global regulators) as possible inputs. The analysis of the attractors of the circuit using a satisfiability (SAT) algorithm revealed that only eight transcriptional states are reached in response to the 1024 possible combinations of stimuli. The experimental validation resulted in a refinement of the model through the addition of a previously unknown interaction that controls the meta catabolic pathway. The full induction of the two xyl operons occurred with only 1.6% of the input combinations, which suggests that the architecture of the network allows the expression of the xyl genes only under a very narrow range of conditions. These data not only explain much of the unusual layout of the TOL circuit but also strengthen the view of the regulatory circuits of environmental bacteria as digital decision-making devices.

Compartments: extracellular; cytosol

Species
- RpoN [extracellular]: symbol S_4; fixed. ?54, nitrogen-related RNAP subunit sigma factor
- Glu [extracellular]: symbol S_5; fixed. Glucose, a six-carbon sugar PubChem ID: 79025
- 3MBz [extracellular]: symbol S_6; fixed. m-xylene is metabolized to 3MBz in the model TOL Regulatory Network [1].
- CellDens [extracellular]: symbol S_8; fixed. Cell density, refers to exponential phase (if low), or stationary phase (if high) [1].
- CAA [extracellular]: symbol S_11; fixed. Casamino acids, mix of amino acids and small peptides [1].
- Cold [extracellular]: symbol S_12; fixed. Cold shock represented by low temperatures [1].
- Heat [extracellular]: symbol S_16; fixed. Heat shock represented by high temperatures of or stress triggered by a denaturing compound [1].
- RpoD [extracellular]: symbol S_18; fixed. ?70, housekeeping RNAP subunit sigma factor
- HU [extracellular]: symbol S_20; fixed. Histone-like protein HU
- m-xyl [extracellular]: symbol S_24; fixed. m-xylene, aromatic compounds substrate of the TOL pathway PubChem ID: 7929
- RpoH [cytosol]: symbol S_1; initial 0; levels 0-1. RNA polymerase factor sigma-32 [Pseudomonas putida KT2440]
- XylS [cytosol]: symbol S_2; initial 0; levels 0-1. Transcriptional activator of xyl-meta pathway operon [Pseudomonas putida]
- PprA [cytosol]: symbol S_3; initial 0; levels 0-1. LytTR family two component transcriptional regulator [Pseudomonas putida KT2440]
- RpoS [cytosol]: symbol S_7; initial 0; levels 0-1. RNA polymerase sigma factorRpoS [Pseudomonas putida KT2440]
- TurA [cytosol]: symbol S_9; initial 0; levels 0-1. Transcriptional regulator TurA[Pseudomonas putida NBRC 14164]
- IHF [cytosol]: symbol S_10; initial 0; levels 0-1. There are two IHF genes in Pseudomonas putida [1]. Integration host factor subunit alpha [Pseudomonas putidaKT2440
- Meta [cytosol]: symbol S_13; initial 0; levels 0-1. Represents a catabolic operon. m-Xylene enters the TCA cycle through the activity of multiple enzymes, here represented as meta [1].
- ProX [cytosol]: symbol S_14; initial 0; levels 0-1. Glycine betaine transporter periplasmic subunit [Pseudomonas putida W619]
- XylSh [cytosol]: symbol S_15; initial 0; levels 0-1. Hyper-expressed form of XylS Transcriptional activator of xyl-meta pathway operon [Pseudomonas putida] Un
- Upper [cytosol]: symbol S_17; initial 0; levels 0-1. Catabolic operon [1].
- PtsN [cytosol]: symbol S_19; initial 0; levels 0-1. PTS transporter subunit IIA-like nitrogen-regulatory protein PtsN[Pseudomonas putida KT2440
- Meta2 [cytosol]: symbol S_21; initial 0; levels 0-1. Catabolic operon [1].
- Crc [cytosol]: symbol S_22; initial 0; levels 0-1. Exodeoxyribonuclease III [Pseudomonas putida KT2440]
- XylR [cytosol]: symbol S_23; initial 0; levels 0-1. Transcriptional regulator XylR [Pseudomonas putida

Logical rules
- RpoH [cytosol]: level 1 if S_16 = 1; otherwise 0
   inputs: Heat [extracellular] (activates)
   Heat activates RpoH [1].
- XylS [cytosol]: level 1 if S_18 = 1; otherwise 0
   inputs: RpoD [extracellular] (activates)
   RpoD activates XylS [1].
- PprA [cytosol]: level 1 if S_12 = 1; otherwise 0
   inputs: Cold [extracellular] (activates)
   Cold activates PprA [1].
- RpoS [cytosol]: level 1 if S_8 = 1; otherwise 0
   inputs: CellDens [extracellular] (activates)
   RpoS is activated by CellDens [1].
- TurA [cytosol]: level 1 if S_12 = 1; otherwise 0
   inputs: Cold [extracellular] (activates)
   Cold induces the activity of TurA [1].
- IHF [cytosol]: level 1 if S_8 = 1; otherwise 0
   inputs: CellDens [extracellular] (activates)
   IHF is activated by CellDens [1].
- Meta [cytosol]: level 1 if S_6 = 1 and S_2 = 1 and (S_18 = 1 or S_1 = 1 or S_7 = 1) and not (S_22 = 1) or S_15 = 1 and (S_18 = 1 or S_1 = 1 or S_7 = 1) and not (S_22 = 1) or S_24 = 1 and S_17 = 1 and (S_18 = 1 or S_1 = 1 or S_7 = 1) and S_2 = 1 and not (S_22 = 1); otherwise 0
   inputs: RpoD [extracellular] (activates), m-xyl [extracellular] (activates), Upper [cytosol] (activates), RpoH [cytosol] (activates), XylSh [cytosol] (activates), 3MBz [extracellular] (activates), XylS [cytosol] (activates), RpoS [cytosol] (activates), Crc [cytosol] (inhibits)
   The regulation of Meta is described as: ((((((m-xyl ^ Upper) V 3MBz) ^ XylS) V XylSh) ^ (RpoD V (RpoS V (RpoH)))) ^¬ Crc) [1].
- ProX [cytosol]: level 1 if S_5 = 1 and not (S_8 = 1); otherwise 0
   inputs: Glu [extracellular] (activates), CellDens [extracellular] (inhibits)
   ProX is activated by Glu and deactivated by CellDens [1].
- XylSh [cytosol]: level 1 if S_24 = 1 and S_23 = 1 and S_20 = 1 and S_4 = 1 and not (S_22 = 1 or S_19 = 1); otherwise 0
   inputs: PtsN [cytosol] (inhibits), m-xyl [extracellular] (activates), XylR [cytosol] (activates), Crc [cytosol] (inhibits), HU [extracellular] (activates), RpoN [extracellular] (activates)
   m-xyl, RpoN, HU, and XylR are all required to activate XylSh. Crc and PtsN each deactivate XylSh and are dominant over the activators [1].
- Upper [cytosol]: level 1 if S_24 = 1 and S_10 = 1 and S_23 = 1 and S_4 = 1 and not (S_9 = 1 or S_22 = 1 or S_3 = 1 or S_19 = 1); otherwise 0
   inputs: PprA [cytosol] (inhibits), PtsN [cytosol] (inhibits), m-xyl [extracellular] (activates), TurA [cytosol] (inhibits), IHF [cytosol] (activates), XylR [cytosol] (activates), Crc [cytosol] (inhibits), RpoN [extracellular] (activates)
   The regulation of the Upper metabolic operon is controlled by: ((m-xyl ^ (XylR ^ (IHF ^ (RpoN)))) ^¬ (Crc V (PtsN V (TurA V (PprA))))) [1].
- PtsN [cytosol]: level 1 if S_5 = 1 and not (S_8 = 1); otherwise 0
   inputs: Glu [extracellular] (activates), CellDens [extracellular] (inhibits)
   PtsN is activated by Glu and inhibited by CellDens [1].
- Meta2 [cytosol]: level 1 if S_15 = 1 and (S_18 = 1 or S_1 = 1 or S_7 = 1) and not (S_14 = 1 or S_22 = 1) or S_24 = 1 and S_2 = 1 and (S_18 = 1 or S_1 = 1 or S_7 = 1) and S_17 = 1 and not (S_14 = 1 or S_22 = 1) or S_6 = 1 and (S_18 = 1 or S_1 = 1 or S_7 = 1) and S_2 = 1 and not (S_14 = 1 or S_22 = 1); otherwise 0
   inputs: RpoD [extracellular] (activates), m-xyl [extracellular] (activates), Upper [cytosol] (activates), RpoH [cytosol] (activates), XylSh [cytosol] (activates), 3MBz [extracellular] (activates), XylS [cytosol] (activates), RpoS [cytosol] (activates), Crc [cytosol] (inhibits), ProX [cytosol] (inhibits)
   The logical regulation of Meta2 is defined as ((((((m-xyl ^ Upper) v 3MBz) ^ XylS) ^ XylSh) ^ (RpoD  v (RpoS ^ (RpoH)))) ^¬ (Crc v ProX)) [1].
- Crc [cytosol]: level 1 if S_11 = 1 and not (S_8 = 1); otherwise 0
   inputs: CellDens [extracellular] (inhibits), CAA [extracellular] (activates)
   Crc is activated by CAA and inactivated by CellDens. CellDens is dominant over the activity of CAA [1].
- XylR [cytosol]: level 1 if S_18 = 1 and not (S_22 = 1 or S_14 = 1); otherwise 0
   inputs: RpoD [extracellular] (activates), Crc [cytosol] (inhibits), ProX [cytosol] (inhibits)
   XylR is activated by RpoD, while IHF, Crc, and ProX deactivate XylR and are dominant over XylR [1].